MNXR168863: reaction in the MetaNetX namespace

Reaction: reduced [NADPH--hemoprotein reductase] + (24S)-hydroxycholesterol + O2 = oxidized [NADPH--hemoprotein reductase] + 24S,25-dihydroxycholesterol + H2O
Not balanced or not checked.
Compounds:
- reduced [NADPH--hemoprotein reductase] (MNXM1090405; rheaG:11964)
- (24S)-hydroxycholesterol (MNXM1103818; chebi:34310), C27H46O2, charge 0, SMILES CC(C)[C@@H](O)CC[C@@H](C)[C@H]1CC[C@H]2[C@@H]3CC=C4C[C@@H](O)CC[C@]4(C)[C@H]3CC[C@]12C
- O2 (MNXM735438; chebi:15379), O2, charge 0, SMILES O=O
- oxidized [NADPH--hemoprotein reductase] (MNXM1090406; rheaG:11965)
- 24S,25-dihydroxycholesterol (MNXM734748; chebi:86074), C27H46O3, charge 0, SMILES C[C@H](CC[C@H](O)C(C)(C)O)[C@H]1CC[C@H]2[C@@H]3CC=C4C[C@@H](O)CC[C@]4(C)[C@H]3CC[C@]12C
- H2O (WATER; mnx:WATER), H2O, charge 0, SMILES [H]O[H]

The same reaction in each source database:
- Rhea 46384: (24S)-hydroxycholesterol + reduced [NADPH--hemoprotein reductase] + O2 = 24S,25-dihydroxycholesterol + oxidized [NADPH--hemoprotein reductase] + H2O + H(+)
